A biochemical reaction

Equation
Phytyl diphosphate + Homogentisate <=> 2-Methyl-6-phytylquinol + Diphosphate + CO2

Compounds
- CO2 (C00011, CO2)
- Diphosphate (C00013, H4P2O7)
- Homogentisate (C00544, C8H8O4)
- Phytyl diphosphate (C05427, C20H42O7P2)
- 2-Methyl-6-phytylquinol (C15882, C27H46O2)

Substrate-product pairs
- Homogentisate / 2-Methyl-6-phytylquinol (RC01840)
- Phytyl diphosphate / 2-Methyl-6-phytylquinol (RC02895)

Pathways
- Ubiquinone and other terpenoid-quinone biosynthesis (map00130)
- Metabolic pathways (map01100)
- Biosynthesis of secondary metabolites (map01110)
- Biosynthesis of cofactors (map01240)

Modules
- Tocopherol/tocotorienol biosynthesis, homogentisate + phytyl/geranylgeranyl-PP => tocopherol/tocotorienol (M00112)

Name of this reaction: phytyl-diphosphate:homogentisate phytyltransferase (decarboxylating)
KEGG reaction R07500

Enzymes
- homogentisate phytyltransferase (EC 2.5.1.115)

Orthologs
- homogentisate phytyltransferase / homogentisate geranylgeranyltransferase (HPT, HGGT, K09833): Arabidopsis HPT1

Cross-references
- RHEA: 37978
